Organism: Homo sapiens
Source: OmniPath curated transcription factor targets

Targets, with the resources that list them (168):
- SHANK1: CollecTRI, DoRothEA, HTRI, HTRIdb; PMID 19129222
- UGT1A1: CollecTRI, DoRothEA, ExTRI, SIGNOR, TRRUST; PMID 15557560, 18172616, 19541828, 22829544
- GADD45B: CollecTRI, DoRothEA, ExTRI, HTRI, HTRIdb; PMID 19129222, 21127053
- SLC40A1: CollecTRI, DoRothEA, HTRI, HTRIdb; PMID 19129222
- MICAL3: CollecTRI, DoRothEA, HTRI, HTRIdb; PMID 19129222
- SORBS2: CollecTRI, DoRothEA, HTRI, HTRIdb; PMID 19129222
- RPS13: CollecTRI, DoRothEA, HTRI, HTRIdb; PMID 19129222
- RELA: CollecTRI, DoRothEA, TRRUST; PMID 22248096
- TPM4 (tropomyosin 4): CollecTRI, DoRothEA, HTRI, HTRIdb; PMID 19129222
- PSAP: CollecTRI, DoRothEA, HTRI, HTRIdb; PMID 19129222
- PTPRN2: CollecTRI, DoRothEA, HTRI, HTRIdb; PMID 19129222
- KLF2: CollecTRI, DoRothEA, HTRI, HTRIdb; PMID 19129222
- WSCD2: CollecTRI, DoRothEA, HTRI, HTRIdb; PMID 19129222
- ARAP3: CollecTRI, DoRothEA, HOCOMOCO, HTRI, HTRIdb; PMID 19129222
- TINCR: DoRothEA, HTRIdb; PMID 19129222
- SLC38A1: CollecTRI, DoRothEA, HTRI, HTRIdb; PMID 19129222
- RASSF3: CollecTRI, DoRothEA, HTRI, HTRIdb; PMID 19129222
- PRXL2A: CollecTRI, DoRothEA, HTRI, HTRIdb; PMID 19129222
- TSSK6: CollecTRI, DoRothEA, HTRI, HTRIdb; PMID 19129222
- EIF2S1: CollecTRI, DoRothEA, HTRI, HTRIdb; PMID 19129222
- ZBTB20: CollecTRI, DoRothEA, HTRI, HTRIdb; PMID 19129222
- CCM2L: CollecTRI, DoRothEA, HTRI, HTRIdb; PMID 19129222
- NOD2: CollecTRI, DoRothEA, TRRUST; PMID 14688115
- RXRA: CollecTRI, DoRothEA, TRRUST; PMID 21295138
- TUBB: CollecTRI, DoRothEA, HTRI, HTRIdb; PMID 19129222
- GH1: CollecTRI, DoRothEA, HTRI, HTRIdb; PMID 19129222
- QRICH1: CollecTRI, DoRothEA, HTRI, HTRIdb; PMID 19129222
- KCNK5: CollecTRI, DoRothEA, HTRI, HTRIdb; PMID 19129222
- MUS81: CollecTRI, DoRothEA, HTRI, HTRIdb; PMID 19129222
- WDR48: CollecTRI, DoRothEA, HTRI, HTRIdb; PMID 19129222
- NFKB1: CollecTRI, DoRothEA, TRRUST; PMID 22248096
- CYP2C9: ARACNe-GTEx, CollecTRI, DoRothEA, ExTRI, GEREDB, NTNU.Curated, TRRUST; PMID 14600250, 15919766, 16749864, 18096673, 19702536, 20167002, 20371638, 21292004 and 1 more
- ZFP36: CollecTRI, DoRothEA, HTRI, HTRIdb; PMID 19129222
- GALNT18: CollecTRI, DoRothEA, HTRI, HTRIdb; PMID 19129222
- MAP3K20 (mitogen-activated protein kinase kinase kinase 20): DoRothEA, HTRIdb; PMID 19129222
- WDR6: CollecTRI, DoRothEA, HTRI, HTRIdb; PMID 19129222
- BCL9L: CollecTRI, DoRothEA, HTRI, HTRIdb; PMID 19129222
- ARID3C: CollecTRI, DoRothEA, HTRI, HTRIdb; PMID 19129222
- GALNT14: CollecTRI, DoRothEA, HTRI, HTRIdb; PMID 19129222
- TNIP2: CollecTRI, DoRothEA, HTRI, HTRIdb; PMID 19129222
- LMAN2L: CollecTRI, DoRothEA, HTRI, HTRIdb; PMID 19129222
- KCNG2: CollecTRI, DoRothEA, HTRI, HTRIdb; PMID 19129222
- CYP4F22: CollecTRI, DoRothEA, HTRI, HTRIdb; PMID 19129222
- KCNV2: CollecTRI, DoRothEA, HTRI, HTRIdb; PMID 19129222
- CYP3A4: CollecTRI, DoRothEA, DoRothEA-A, ExTRI, HOCOMOCO, HTRI, HTRIdb, NTNU.Curated, SIGNOR, TRRUST; PMID 10403778, 10570062, 10611146, 10772626, 10935643, 11114890, 11329060, 11336976 and 65 more
- FAM167A: CollecTRI, DoRothEA, HTRI, HTRIdb; PMID 19129222
- RAET1G: CollecTRI, DoRothEA, HTRI, HTRIdb; PMID 19129222
- IL10: CollecTRI, DoRothEA, TRRUST; PMID 22285937
- SCNN1A: CollecTRI, DoRothEA, HTRI, HTRIdb; PMID 19129222
- TNFRSF1A: CollecTRI, DoRothEA, HTRI, HTRIdb; PMID 19129222
- CYP2C8: CollecTRI, DoRothEA, ExTRI, TRRUST; PMID 15933212, 18096673
- PATJ: CollecTRI, DoRothEA, HTRI, HTRIdb; PMID 19129222
- SLC43A1: CollecTRI, DoRothEA, HTRI, HTRIdb; PMID 19129222
- CSHL1: CollecTRI, DoRothEA, HTRI, HTRIdb; PMID 19129222
- CCL2: CollecTRI, DoRothEA, TRRUST; PMID 22248096
- ALG1L2: DoRothEA, HTRIdb; PMID 19129222
- TBC1D14: CollecTRI, DoRothEA, HTRI, HTRIdb; PMID 19129222
- ATXN2: CollecTRI, DoRothEA, HTRI, HTRIdb; PMID 19129222
- KLHL29: CollecTRI, DoRothEA, HTRI, HTRIdb; PMID 19129222
- CLMP: CollecTRI, DoRothEA, HTRI, HTRIdb; PMID 19129222
- BCL2: CollecTRI, DoRothEA, TRRUST; PMID 16085054
- TRIB2: CollecTRI, DoRothEA, HTRI, HTRIdb; PMID 19129222
- SMC5: CollecTRI, DoRothEA, HTRI, HTRIdb; PMID 19129222
- ALG1: CollecTRI, DoRothEA, HTRI, HTRIdb; PMID 19129222
- FOCAD: CollecTRI, DoRothEA, HTRI, HTRIdb; PMID 19129222
- LRR1: CollecTRI, DoRothEA, HTRI, HTRIdb; PMID 19129222
- MUC6: CollecTRI, DoRothEA, HTRI, HTRIdb; PMID 19129222
- CYP2B6: ARACNe-GTEx, CollecTRI, DoRothEA, ExTRI, TRRUST; PMID 11114890, 11502872, 12571232, 14683479, 14709618, 18096673, 19928584, 20624854
- NFIC: CollecTRI, DoRothEA, HTRI, HTRIdb; PMID 19129222
- ARAP1: CollecTRI, DoRothEA, HTRI, HTRIdb; PMID 19129222
- AURKB: CollecTRI, DoRothEA, HTRI, HTRIdb; PMID 19129222
- KDM8: CollecTRI, DoRothEA, HTRI, HTRIdb; PMID 19129222
- MGAT2 (alpha-1,6-mannosyl-glycoprotein 2-beta-N-acetylglucosaminyltransferase): CollecTRI, DoRothEA, HTRI, HTRIdb; PMID 19129222
- THBS1 (thrombospondin 1): CollecTRI, DoRothEA, TRRUST; PMID 21072196
- CES1: CollecTRI, DoRothEA, HTRI, HTRIdb; PMID 19129222
- LMF1: CollecTRI, DoRothEA, HTRI, HTRIdb; PMID 19129222
- MC2R: CollecTRI, DoRothEA, HTRI, HTRIdb; PMID 19129222
- SLC25A42: CollecTRI, DoRothEA, HTRI, HTRIdb; PMID 19129222
- MTHFD1L: CollecTRI, DoRothEA, HTRI, HTRIdb; PMID 19129222
- PLEKHG2: CollecTRI, DoRothEA, HTRI, HTRIdb; PMID 19129222
- CYP7A1: CollecTRI, DoRothEA, ExTRI, GEREDB, HTRI, HTRIdb, NTNU.Curated; PMID 15322103, 15331348, 15629111
- CA11: CollecTRI, DoRothEA, HTRI, HTRIdb; PMID 19129222
- VAMP7: CollecTRI, DoRothEA, HOCOMOCO, HTRI, HTRIdb; PMID 19129222
- PINX1: CollecTRI, DoRothEA, HTRI, HTRIdb; PMID 19129222
- DBP: CollecTRI, DoRothEA, HTRI, HTRIdb, NTNU.Curated; PMID 19129222, 9571207
- ZNF281: CollecTRI, DoRothEA, HTRI, HTRIdb; PMID 19129222
- GLDC: CollecTRI, DoRothEA, HTRI, HTRIdb; PMID 19129222
- PHLPP2: CollecTRI, DoRothEA, HTRI, HTRIdb; PMID 19129222
- NOD1: CollecTRI, DoRothEA, TRRUST; PMID 14688115
- THRSP (thyroid hormone responsive): CollecTRI, DoRothEA, ExTRI, TRRUST; PMID 19437491, 20185760
- FOXP1: CollecTRI, DoRothEA, HTRI, HTRIdb; PMID 19129222
- TMEM50A: CollecTRI, DoRothEA, HTRI, HTRIdb; PMID 19129222
- CNBD1: CollecTRI, DoRothEA, HTRI, HTRIdb; PMID 19129222
- DNAAF2: CollecTRI, DoRothEA, HTRI, HTRIdb; PMID 19129222
- TNRC6A: CollecTRI, DoRothEA, HTRI, HTRIdb; PMID 19129222
- BBC3: CollecTRI, DoRothEA, HTRI, HTRIdb; PMID 19129222
- PRKCZ (protein kinase C zeta): CollecTRI, DoRothEA, HTRI, HTRIdb; PMID 19129222
- TTC21A: CollecTRI, DoRothEA, HOCOMOCO, HTRI, HTRIdb; PMID 19129222
- SYP: CollecTRI, DoRothEA, HTRI, HTRIdb; PMID 19129222
- SGPP1: CollecTRI, DoRothEA, HTRI, HTRIdb; PMID 19129222
- GALT: CollecTRI, DoRothEA, HTRI, HTRIdb; PMID 19129222
- VENTX: CollecTRI, DoRothEA, HTRI, HTRIdb; PMID 19129222
- BPHL: CollecTRI, DoRothEA, HTRI, HTRIdb; PMID 19129222
- ITPRIP: CollecTRI, DoRothEA, HTRI, HTRIdb; PMID 19129222
- HIVEP3: CollecTRI, DoRothEA, HTRI, HTRIdb; PMID 19129222
- SMS: CollecTRI, DoRothEA, HTRI, HTRIdb; PMID 19129222
- TTPA: CollecTRI, DoRothEA, HTRI, HTRIdb; PMID 19129222
- SNX32: CollecTRI, DoRothEA, HTRI, HTRIdb; PMID 19129222
- KLF6: CollecTRI, DoRothEA, TRRUST; PMID 21072196
- DNAAF4: CollecTRI, DoRothEA, HTRI, HTRIdb; PMID 19129222
- COPS3: CollecTRI, DoRothEA, HTRI, HTRIdb; PMID 19129222
- CYP4F12 (cytochrome P450 family 4 subfamily F member 12): CollecTRI, DoRothEA, DoRothEA-A, ExTRI, HTRI, HTRIdb, NTNU.Curated, TRRUST; PMID 19129222
- MED29: CollecTRI, DoRothEA, HTRI, HTRIdb; PMID 19129222
- ZFYVE26: CollecTRI, DoRothEA, HTRI, HTRIdb; PMID 19129222
- TNFRSF12A (TNF receptor superfamily member 12A): CollecTRI, DoRothEA, TRRUST; PMID 21072196
- HP: CollecTRI, DoRothEA, TRRUST; PMID 19723538
- CEP112: CollecTRI, DoRothEA, HTRI, HTRIdb; PMID 19129222
- GRM1: CollecTRI, DoRothEA, HTRI, HTRIdb; PMID 19129222
- RAB3A: CollecTRI, DoRothEA, TRRUST; PMID 21072196
- ARFGEF2: CollecTRI, DoRothEA, HTRI, HTRIdb; PMID 19129222
- NPAS3: CollecTRI, DoRothEA, HTRI, HTRIdb; PMID 19129222
- MTSS1: CollecTRI, DoRothEA, HTRI, HTRIdb; PMID 19129222
- GORASP1: CollecTRI, DoRothEA, HTRI, HTRIdb; PMID 19129222
- DALRD3: CollecTRI, DoRothEA, HTRI, HTRIdb; PMID 19129222
- NSMCE1: CollecTRI, DoRothEA, HTRI, HTRIdb; PMID 19129222
- PLEKHA2: CollecTRI, DoRothEA, HTRI, HTRIdb; PMID 19129222
- ABCB1: CollecTRI, DoRothEA, ExTRI, GEREDB, SIGNOR, TRRUST; PMID 11329060, 16013442, 16847427, 17003290, 17011724, 17526937, 18540626, 20041327 and 6 more
- FOSL1: CollecTRI, DoRothEA, TRRUST; PMID 21072196
- CDH23: CollecTRI, DoRothEA, HTRI, HTRIdb; PMID 19129222
- MAP2K1 (mitogen-activated protein kinase kinase 1): CollecTRI, DoRothEA, HTRI, HTRIdb; PMID 19129222
- ATG4C: CollecTRI, DoRothEA, HTRI, HTRIdb; PMID 19129222
- RPL36AL: CollecTRI, DoRothEA, HTRI, HTRIdb; PMID 19129222
- TMEM131L: DoRothEA, HTRIdb; PMID 19129222
- TTC7A: CollecTRI, DoRothEA, HTRI, HTRIdb; PMID 19129222
- AP1G1: CollecTRI, DoRothEA, HTRI, HTRIdb; PMID 19129222
- DDX60L: CollecTRI, DoRothEA, HTRI, HTRIdb; PMID 19129222
- PRICKLE3: CollecTRI, DoRothEA, HTRI, HTRIdb; PMID 19129222
- PTAFR: CollecTRI, DoRothEA, TRRUST; PMID 19703903
- PLEK2: CollecTRI, DoRothEA, HTRI, HTRIdb; PMID 19129222
- MYT1L: CollecTRI, DoRothEA, HTRI, HTRIdb; PMID 19129222
- RGS6: CollecTRI, DoRothEA, HTRI, HTRIdb; PMID 19129222
- EFEMP2: CollecTRI, DoRothEA, HTRI, HTRIdb; PMID 19129222
- CORO1C: CollecTRI, DoRothEA, TRRUST; PMID 21072196
- SLC17A9 (solute carrier family 17 member 9): CollecTRI, DoRothEA, HTRI, HTRIdb; PMID 19129222
- PRLR: CollecTRI, DoRothEA, HTRI, HTRIdb; PMID 19129222
- A2ML1: CollecTRI, DoRothEA, HTRI, HTRIdb; PMID 19129222
- GOLGA1: CollecTRI, DoRothEA, HTRI, HTRIdb; PMID 19129222
- NDUFAF3: CollecTRI, DoRothEA, HTRI, HTRIdb; PMID 19129222
- IMPDH2 (inosine monophosphate dehydrogenase 2): CollecTRI, DoRothEA, HTRI, HTRIdb; PMID 19129222
- SLC6A3: CollecTRI, DoRothEA, HTRI, HTRIdb; PMID 19129222
- ADAMTSL4: CollecTRI, DoRothEA, HTRI, HTRIdb; PMID 19129222
- CYP2C19: CollecTRI, DoRothEA, ExTRI, GEREDB, HTRI, HTRIdb; PMID 12869636, 16936065, 20086032
- EEF2KMT: CollecTRI, DoRothEA, HTRI, HTRIdb; PMID 19129222
- ARNT2: CollecTRI, DoRothEA, HTRI, HTRIdb; PMID 19129222
- ASS1 (argininosuccinate synthase 1): CollecTRI, DoRothEA, HTRI, HTRIdb; PMID 19129222
- FGF19: CollecTRI, DoRothEA, ExTRI, GEREDB, TRRUST; PMID 17696253, 21747170
- SPHK2: CollecTRI, DoRothEA, HTRI, HTRIdb; PMID 19129222
- VAMP4 (vesicle associated membrane protein 4): CollecTRI, DoRothEA, HTRI, HTRIdb; PMID 19129222
- B4GALT1 (beta-1,4-galactosyltransferase 1): CollecTRI, DoRothEA, HTRI, HTRIdb; PMID 19129222
- BCL2L1 (BCL2 like 1): CollecTRI, DoRothEA, TRRUST; PMID 16085054
- DPF3: CollecTRI, DoRothEA, HTRI, HTRIdb; PMID 19129222
- TAF2: CollecTRI, DoRothEA, HTRI, HTRIdb; PMID 19129222
- NBPF15: CollecTRI, DoRothEA, HTRI, HTRIdb; PMID 19129222
- CFL1 (cofilin 1): CollecTRI, DoRothEA, HTRI, HTRIdb; PMID 19129222
- CRCP: CollecTRI, DoRothEA, HTRI, HTRIdb; PMID 19129222
- DPY19L1: CollecTRI, DoRothEA, HTRI, HTRIdb; PMID 19129222
- GATAD2A: CollecTRI, DoRothEA, HTRI, HTRIdb; PMID 19129222
- SIGMAR1: CollecTRI, DoRothEA, HTRI, HTRIdb; PMID 19129222

Transcription factor: NR1I2 (nuclear receptor subfamily 1 group I member 2)
